The Integral Membrane CAAX Protease (CAAX Protease) Family (TC 9.B.1)

Transporter Classification Database family. Class 9: Incompletely Characterized Transport Systems; subclass 9.B: Putative transport proteins. Superfamily: Protease CAAX Superfamily.

Posttranslational lipidation modulates the functions of some proteins. Isoprenoids (i.e., farnesyl or geranylgeranyl groups) are attached to cysteine residues in proteins containing C-terminal CAAX sequence motifs (where A is an aliphatic residue and X is any residue). Isoprenylation is followed by cleavage of the AAX amino acid residues, and in some cases, by additional proteolytic cuts. Pryor et al. (2013) determined the crystal structure of the CAAX protease Ste24p, a zinc metalloprotease catalyzing two proteolytic steps in the maturation of yeast mating pheromone a-factor. The Ste24p core structure is a ring of seven transmembrane helices enclosing a voluminous cavity containing the active site and substrate-binding groove. The cavity is accessible to the external milieu by means of gaps between splayed transmembrane helices. They hypothesized that cleavage proceeds by means of a processive mechanism of substrate insertion, translocation, and ejection.

Isoprenoid groups are conjugated to proteins via cysteine residues of CaaX acceptor sequences in which the cysteine attachment site is followed by two aliphatic amino acid residues and one unspecified residue at the protein C-terminus. Isoprenylation is generally accompanied by two subsequent processing steps, proteolytic cleavage of the aaX residues and carboxymethylation of the newly exposed carbonyl group of the modified cysteine residue . Some isoprenylated proteins also undergo additional proteolytic processing, including an additional cleavage by the same protease that initially removes the aaX residues. At least two classes of enzymes are responsible for the cleavage of isoprenylated proteins and peptides. One of these is the ras-converting enzyme (Rce) family of Type II prenyl proteases, responsible for proteolytic processing of signal-transducing proteins including Ras and the Gγ subunits of heterotrimeric G protein complexes . The other is the Ste24p family of Type I prenyl proteases, first identified in yeast based on its role in maturation of the mating pheromone a-factor. Extensive characterization of the role of Ste24p in a-factor processing has been conducted in the yeast system. The proteolytic activity of Ste24p requires zinc, consistent with the fact that Ste24p contains the zinc metalloprotease signature motif HEXXH.

A human ortholog of Ste24p, ZMPSTE24 (Zinc MetalloProtease STE24), can complement the full function of yeast Ste24p. A substrate for ZMPSTE24 is prelamin A, the precursor to the nuclear intermediate filament protein lamin A. Lamins provide mechanical stability to the nuclear envelope, function as scaffolds for localization of other proteins and for cytoskeletal attachment, regulate chromatin, and are implicated in transcription and DNA repair and replication. Mutations in either ZMPSTE24 or the processing site of prelamin A are associated with a spectrum of premature-aging diseases referred to as progeria. The severity of different forms of progeria is reported to be correlated with extent of loss of ZMPSTE24 activity. Ste24p is localized to the endoplasmic reticulum membrane. Its proteolytic activity requires zinc, consistent with the fact that Ste24p contains the zinc metalloprotease signature motif HEXXH.

Ste24 enzymes, a family of eukaryotic integral membrane proteins, target prenylated substrates, but also some nonprenylated substrates. Reduced activity of the human ortholog, HsSte24, is linked to multiple disease states (laminopathies), including progerias and lipid disorders. Ste24 possesses a unique 'alpha-barrel' structure consisting of seven transmembrane (TM) alpha-helices encircling a large intramembranous cavity (~14 000 A(3) ). The catalytic zinc, coordinated via a HExxH...E/H motif characteristic of gluzincin ZMPs, is positioned at one of the cavity's bases. The interrelationship between Ste24 as a gluzincin, a long-studied class of soluble ZMPs, and as a novel cavity-containing integral membrane protein protease has been explored. Goblirsch et al. 2019 developed a model of Ste24 that provides a conceptual framework for this enzyme family. The model consists of an interfacial, zinc-containing 'ZMP Core' module surrounded by a 'ZMP Accessory' module, both capped by a TM helical 'alpha-barrel' module. Multiple sequence alignment of 58 Ste24 orthologs revealed 38 conserved residues, apportioned unequally among the ZMP Core, ZMP Accessory, and alpha-barrel modules. This tripartite architecture representation of Ste24 provides a unified image of this enzyme family (Goblirsch et al. 2019). Yeast Ste24 has TC# 9.B.1.1.3 while human Ste24 has TC# 9.B.1.1.3. See these TC#s and Goblirsch and Wiener 2020 for more details.